Reaction: cysteamine + (R)-pantothenate = (R)-pantetheine + H2O
Mass and charge balanced.
Compounds:
- cysteamine (MNXM1226; chebi:58029), C2H8NS, charge 1, SMILES [NH3+]CCS
- (R)-pantothenate (MNXM1371612; chebi:29032), C9H16NO5, charge -1, SMILES CC(C)(CO)[C@@H](O)C(=O)NCCC(=O)[O-]
- (R)-pantetheine (MNXM727034; chebi:16753), C11H22N2O4S, charge 0, SMILES CC(C)(CO)[C@@H](O)C(=O)NCCC(=O)NCCS
- H2O (WATER; mnx:WATER), H2O, charge 0, SMILES [H]O[H]

The same reaction in each source database:
- BiGG: (R)-Pantothenate + Cysteamine C2H8NS = H2O H2O + Pantetheine
- KEGG: Pantetheine + H2O <=> Pantothenate + Cysteamine
- MetaCyc: pantetheine + H2O => (R)-pantothenate + cysteamine
- Rhea: (R)-pantetheine + H2O = cysteamine + (R)-pantothenate
- ModelSEED: H2O + Pantetheine = PAN + Cysteamine
- VMH: Water + pantetheine => (R)-Pantothenate + cysteaminium

Names: Hydrolase Class RXN R02973; (R)-Pantetheine Amidohydrolase; (R)-pantetheine amidohydrolase; Hydrolase Class ( RXN R02973); R02973; pantetheinase; pantetheine hydrolase; vanin; vanin-1
EC numbers: 3.5.1.92 (pantetheine hydrolase)
Source identifiers: BiGG PNTEH, BiGG PNTEHe, KEGG R02973, MetaCyc 3.5.1.92-RXN, Rhea 13445, ModelSEED rxn02130, VMH PNTEH, VMH PNTEHe
MetaNetX MNXR103049
